A tailoring enzyme of natural product biosynthesis.

Organism: Aspergillus sp. MF297-2
Cluster: notoamide A (MIBiG BGC0001084)

Reaction 1: prenylation. Aromatic prenylation of tryptophan-moiety of 6-OH deoxybrevianamide E in the notoamide D pathway. Enzyme shows high substrate specificity.
  C=CC(C)(C)c1[nH]c2cc(O)ccc2c1C[C@@H]1NC(=O)[C@@H]2CCCN2C1=O => C=CC(C)(C)c1[nH]c2c(CC=C(C)C)c(O)ccc2c1C[C@@H]1NC(=O)[C@@H]2CCCN2C1=O (Conversion of 6-OH deoxybrevianamide E to notoamide S.) [intermediate]
  reaction SMARTS: [#6@:1]12-[#6:20](=[#8:21])-[#7:19]-[#6@@:8](/[#6:9]-[#6:10]3:[#6:18]4:[#6:13](:[#6:14]:[#6:15](-[#8:27]):[#6:16]:[#6:17]:4):[n&H1:12]:[#6:11]:3-[#6:22](-[#6:25])(-[#6:24])-[#6:23]=[#6:26])-[#6:6](=[#8:7])-[#7:5]-1-[#6:4]-[#6:3]-[#6:2]/2>>[#6@:1]12-[#6:20](=[#8:21])-[#7:19]-[#6@@:8](/[#6:9]-[#6:10]3:[#6:18]4:[#6:13](:[#6:14](-[#6]-[#6]=[#6](-[#6])-[#6]):[#6:15](-[#8:27]):[#6:16]:[#6:17]:4):[n&H1:12]:[#6:11]:3-[#6:22](-[#6:24])(-[#6:25])-[#6:23]=[#6:26])-[#6:6](=[#8:7])-[#7:5]-1-[#6:4]-[#6:3]-[#6:2]/2
  evidence: Heterologous expression, In vitro assay, Knock-out studies; doi:10.1021/ja1049302

References: doi:10.1021/ja1049302, doi:10.1039/C2MD20029E

The enzyme is NotC, Prenyltransferase (MITE MITE0000246; uniprot E0Y3X0, genpept ADM34136.1).